Caption: . Synthetic Pathway for the Total Synthesis of Donepezil Analogues.
Paper: Design, Synthesis, and Evaluation of Donepezil-Like Compounds as AChE and BACE-1 Inhibitors. Paola Costanzo, et al. ACS Med Chem Lett. 2016 May 12;7(5):470-475. PMC4867475, S1
Pathway figure: Design, Synthesis, and Evaluation of Donepezil-Like Compounds as AChE and BACE-1 Inhibitors
